Kinetic measurements of one enzymatic reaction
Arabidopsis thaliana: trimethyltridecatetraene synthase (EC 1.14.14.58), CYP82G1 (Q9LSF8). Source: Herbivore-induced and floral homoterpene volatiles are biosynthesized by a single P450 enzyme (CYP82G1) in Arabidopsis (PMID 21088219).
  - forward direction; recombinant; 30 °C; kcat/Km((6E,10E)-Geranyllinalool) 5e+04 ± 1e+04 M^-1 s^-1, Vmax 1.637e-08 ± 7.8e-10 katal g^-1, concentration(unknown compound) 1.1e-07 to 1.4e-07 M, kcat 0.11 ± 0.01 s^-1, concentration((6E,10E)-Geranyllinalool) 1e-07 to 4.11e-05 M, Km((6E,10E)-Geranyllinalool) 2.68e-06 ± 7.1e-07 M, concentration(NADPH) 0.001 M
Zea mays: trimethyltridecatetraene synthase (EC 1.14.14.58), CYP92C6 (A0A1D6F9Y9). Source: Characterization of Biosynthetic Pathways for the Production of the Volatile Homoterpenes DMNT and TMTT in Zea mays (PMID 27662898).
  - forward direction
Zea mays: trimethyltridecatetraene synthase (EC 1.14.14.58), CYP92C5 (A0A1D6HSP4). Source: Characterization of Biosynthetic Pathways for the Production of the Volatile Homoterpenes DMNT and TMTT in Zea mays (PMID 27662898).
  - forward direction

Reaction: NADPH + O2 + (6E,10E)-Geranyllinalool + H+ <-> H2O + NADP+ + 3-Buten-2-one + (3E,7E)-4,8,12-Trimethyltrideca-1,3,7,11-tetraene (SABIO-RK)